The potential roles of hepatocyte growth factor (HGF)-MET pathway inhibitors in cancer treatment
The potential roles of hepatocyte growth factor (HGF)-MET pathway inhibitors in cancer treatment. Rahul A Parikh, et al. Onco Targets Ther. 2014;7:969-983. PMC4061161, F1

HGF-MET signaling pathway.Abbreviations: HGF, hepatocyte growth factor; ERK, extracellular signal-regulated kinase; STAT, signal transducer and activator of transcription factor; GRB2, growth factor receptor-bound protein 2; GAB1, GRB2-associated binding protein 1; PLC, phospholipase C; PI3K, phosphoinositol 3-kinase; Akt, protein kinase B; mTOR, mammalian target of rapamycin.

Possible Homo sapiens genes, matched automatically to the figure's text: HGF, SRC, GAB1, CRK, GRB2, CRKL, STAT3, MTOR, RHO
Possible Mus musculus genes, matched automatically to the figure's text: Hgf, ras, Src, Gab1, Crk, Grb2, Crkl, Stat3, Mtor, Rho
